Organism: Haemophilus influenzae (strain ATCC 51907 / DSM 11121 / KW20 / Rd)

Sub-pathway: AMP from IMP
Step 1 of 2: Adenylosuccinate synthetase, gene purA (HI_1633), UniProt P45283, EC 6.3.4.4
  IMP + L-aspartate + GTP = N(6)-(1,2-dicarboxyethyl)-AMP + GDP + phosphate + 2 H(+) [RHEA:15753]
  Cofactors: Mg(2+)
  Location: Cytoplasm
  Evidence for the pathway: by sequence model
Step 2 of 2: Adenylosuccinate lyase, gene purB (HI_0639), UniProt P44797, EC 4.3.2.2
  N(6)-(1,2-dicarboxyethyl)-AMP => fumarate + AMP [RHEA:16853]
  (2S)-2-[5-amino-1-(5-phospho-beta-D-ribosyl)imidazole-4-carboxamido]succinate => 5-amino-1-(5-phospho-beta-D-ribosyl)imidazole-4-carboxamide + fumarate [RHEA:23920]
  Function: Catalyzes two reactions in de novo purine nucleotide biosynthesis. Catalyzes the breakdown of 5-aminoimidazole- (N-succinylocarboxamide) ribotide (SAICAR or 2-[5-amino-1-(5-phospho-beta-D-ribosyl)imidazole-4-carboxamido]succinate) to 5-aminoimidazole-4-carboxamide ribotide (AICAR or 5-amino-1-(5-phospho-beta-D-ribosyl)imidazole-4-carboxamide) and fumarate, and of adenylosuccinate (ADS or N(6)-(1,2-dicarboxyethyl)-AMP) to adenosine monophosphate (AMP) and fumarate.

Pathway: AMP biosynthesis via de novo pathway (purine metabolism) in Haemophilus influenzae (strain ATCC 51907 / DSM 11121 / KW20 / Rd).
